MNXR113313: (3S)-2,3-epoxy-2,3-dihydrosqualene mutase (cyclizing, tirucalla-7,24-dien-3beta-ol-forming)

Reaction: tirucalla-7,24-dien-3beta-ol = (S)-2,3-epoxysqualene
Mass and charge balanced.
EC numbers: 5.4.99.56 (tirucalladienol synthase)

The same reaction in each source database:
- KEGG R09916 ((3S)-2,3-epoxy-2,3-dihydrosqualene mutase (cyclizing, tirucalla-7,24-dien-3beta-ol-forming)): (S)-2,3-Epoxysqualene <=> Tirucalla-7,24-dien-3beta-ol
- MetaCyc RXN-12326: (3S)-2,3-epoxy-2,3-dihydrosqualene => tirucalla-7,24-diene-3beta-ol
- Rhea 31887: (S)-2,3-epoxysqualene = tirucalla-7,24-dien-3beta-ol
- ModelSEED rxn16754 ((3S)-2,3-epoxy-2,3-dihydrosqualene mutase (cyclizing, tirucalla-7,24-dien-3beta-ol-forming); R09916): Squalene 2,3-oxide = Tirucalla-7,24-dien-3beta-ol
- ModelSEED rxn22780 (PEN3; (3S)-2,3-epoxy-2,3-dihydrosqualene mutase (cyclizing, tirucalla-7,24-dien-3beta-ol-forming); RXN-12326.c; tirucalladienol synthase): Squalene 2,3-oxide = tirucalla-7,24-diene-3beta-ol
